Pathway figure: Review on the molecular basis underlying the protective effects of Andrographis paniculata and andrographolide against myocardial injury
Paper: A review on the molecular basis underlying the protective effects of Andrographis paniculata and andrographolide against myocardial injury. Sok Kuan Wong, et al. Drug Des Devel Ther. 2021;15:4615-4632. PMC8591231, F5
Automatic matches of the figure's words to Homo sapiens gene names (unchecked): FAS, FADD, IGF1, IGF1R, IRS1, BID, BAD, BAX

Caption: The mechanism of action in the regulation of apoptosis during myocardial injuries. In the extrinsic pathway, the interaction between Fas ligand and its receptor causes the recruitment of FADD and procaspase-8 to form DISC. In the intrinsic pathway, the increases in pro-apoptotic genes and the decrease in anti-apoptotic genes resulted from oxidative stress and cellular damage lead to the release of cytochrome c from mitochondria. Apoptosome formation ensues, consisting of cytochrome c, deoxyadenosine triphosphate (dATP), apoptotic protease-activating factor 1 (Apaf-1), and procaspase-9. The activated initiator caspases (caspase-8 and caspase-9) further activates executioner caspases (caspase-3, caspase-6, and caspase-7), promoting the cleavage of cellular substrate. A. paniculata (Burm.f.) Nees and andrographolide prevent apoptosis by suppressing the mitochondrial and death receptor pathways. The upstream signalling events involved are the activation of IGF-1R and inhibition of PPAR-α. The anti-apoptotic effects of A. paniculata (Burm.f.) Nees and andrographolide are indicated (green arrows). The arrow pointing upward indicates an increase or activation while the arrow pointing downward indicates a decrease or inhibition.
